Candidate Homo sapiens genes, from OCR of the figure and alias matching: LRP6, LRP5, GSDMD, GSK3B, SIRT3, NLRP3, CTNNB1, AXIN2, IL1B, RUNX2

Caption: Schematic illustration of this work. SIRT3 is known to possess an NAD+-dependent protein deacetylase located in mitochondria. Lentiviral transduction efficiency in cells with LV-shSIRT3 or LV-SIRT3 was determined by fluorescence microscopy, Western blot and qRT-PCR analyses. Ti particle-induced bone loss surrounding the implant was inhibited by upregulating the expression of SIRT3 to mitigate osteogenic reduction through the inhibition of the NLRP3 inflammasome and downstream proinflammatory cytokines via the GSK-3β/β-catenin signalling pathway.
Paper: Protective effects of sirtuin 3 on titanium particle-induced osteogenic inhibition by regulating the NLRP3 inflammasome via the GSK-3β/β-catenin signalling pathway. Kai Zheng, et al. Bioact Mater. 2021 Oct;6(10):3343-3357. PMC8005659, S1
Pathway figure: Protective effects of sirtuin 3 on titanium particle-induced osteogenic inhibition by regulating the NLRP3 inflammasome via the GSK-3β/β-catenin signalling pathway.
